Plasma estradiol, increased leads to prolonged, estrus cycle
Key event relationship 3769, AOP-Wiki
Upstream event: Plasma estradiol, increased
Downstream event: prolonged, estrus cycle

Taxa (evidence): Placental Mammals (moderate)
Life stages: Adult, reproductively mature (moderate), Juvenile (moderate)
Sex: Female (high)

Part of:
- Activation, estrogen receptor alpha leads to decreased fertility via prolonged estrus cycle (AOP 640)

Description:
Estradiol (E2) is a key signalling estrogen hormone in the hypothalamic–pituitary-gonadal (HPG) axis in the estrus cycle of female rodents and some other vertebrates.
The estrus cycle is a coordinated series of changes that results in fertility in rodents through hormone signaling, including Progesterone, Estradiol, Luteinizing Hormone, and Follicle-Stimulating Hormone, in order to progress through metestrus, diestrus, proestrus, and estrous phases over a period of 4-5 days in rodents, inducing changes in changes to the uterus and vagina (for review see Miller and Takahashi 2014; Swift et al. 2024). In proestrus, increased estradiol levels occur, and physiological changes include ovarian follicle development and the thickening of the uterine wall in preparation for potential pregnancy. In estrus, a surge in luteinizing hormone levels occur, and ovulation of the mature egg. Metestrus is a short transition between estrus and diestrus, features an increase in progesterone levels, and development of the corpus luteum begins in preparation for pregnancy. Diestrus includes continued high levels of progesterone and further development of the corpus luteum; if pregnancy does not occur the corpus luteum regresses and resetting of the cycle occurs.
A prolonged estrus period occurs due to a disruption of the estrus cycle.

Evidence collection:
This Key Event Relationship was part of an Environmental Protection Agency effort to develop AOPs that establish scientifically supported causal linkages between alternative endpoints measured using new approach methodologies (NAMs) and guideline apical endpoints measured in Tier 1 and Tier 2 test guidelines (U.S. EPA, 2024) employed by the Endocrine Disruptor Screening Program (EDSP). A series of key events that represent significant, measurable, milestones connecting molecular initiation to apical endpoints indicative of adversity were identified based on scientific review articles and empirical studies. Additionally, scientific evidence supporting the causal relationships between each pair of key events was assembled and evaluated. The present effort focused primarily on empirical studies with laboratory rodents and other mammals.
Empirical studies are focused on increased plasma estradiol and resulting prolonged estrus cycle, in support of development of AOP 640.
Authors of KER 3769 did a further evaluation of published peer-reviewed literature to provide additional evidence in support of the key event relationship. The literature used to support this KER began with the test guidelines and followed to primary, secondary, and/or tertiary works concerning the relevant underlying biology. In addition, search engines were used to target journal articles with term ‘Estradiol’, ‘Prolonged estrus cycle’, and ‘Persistent estrus cycle’ to locate representative empirical studies that support the key event relationship.
Following initial human effort in AOP development, artificial Intelligence (AI)-assisted literature search and synthesis, using EPA-AI GPT5, was used to identify additional literature, and draft Uncertainties and Inconsistencies content of this KER page. Additionally, EPA-AI GPT5 was also used to check for additional text improvement in other sections. All content generated through this process were reviewed and verified by the KER author against literature sources, prior to inclusion.

Biological plausibility:
Increased plasma estradiol and prolonged estrus cycle have been studied in laboratory mammals by addition of various forms of estradiol (e.g. 17beta-estradiol; Kouki et al. 2005; Takahashi et al. 2013; Shirota et al. 2015). Studies involving dosing of laboratory mammals with various forms of estradiol (e.g. 17beta-estradiol) are supportive of the mechanism of increases in exposure to estradiol compounds causing prolonged estrus cycle. Increased estradiol has been shown to disrupt the estrus cycle by altering the hormone levels in rodents, with neonatal estrogenization disrupting signalling in the hypothalamic–pituitary-gonadal (HPG) axis leading to prolonged estrus (Takahashi et al. 2013; Shirota et al. 2015).

Empirical evidence:
Species | Duration | Dose | Increased plasma estradiol? | Prolonged estrus cycle? | Summary | Citation
Rats (Rattus norvegicus) | 60 days | 1 mg/0.05 ml oil 17B-estradiol injected day 5. | yes | yes | Rats injected with estradiol led to statistically significant decreased frequency of regular estrus cycle, with increased frequency of prolonged and persistent estrus. | Kouki et al. (2005)
Rats (Rattus norvegicus) | 10 months | 0.02, 0.2, 2, 20, or 200 ug/kg of body weight 17α-ethynylestradiol injected within 24 hours of birth. | yes | yes | Rats injected with ethynylestradiol had statistically significant increase in the incidence of abnormal estrus cycles in 10-week-old rats at 200 ug/kg, 14-week-old rats at 20 ug/kg, 18-week-old rats at 2 ug/kg and 22-week-old rats at 0.2 ug/kg compared to the 0 ug/kg group by persistent estrus. | Takahashi et al. (2013)
Rats (Rattus norvegicus) | 23 weeks | 0.4, 2 ug/kg/d oral 17α-ethynylestradiol for 5 days beginning post-natal day 1. | yes | yes | Female mice exposed to ethynylestradiol had increased frequency of persistent estrus and irregular estrus cycles, with statistically significant decreased estrus cycles and statistically significant increased number of estrus/proestrus days at all doses. | Shirota et al. (2015)

Uncertainties and inconsistencies:
- Detecting prolonged estrus versus normal estrus.
- In order to detect prolonged estrus cycles in laboratory rodents, measurements should be taken daily at the same time of day over multiple cycle periods in order to distinguish prolonged estrus from normal estrus cycles (OECD 2007).
- Age effects
- Laboratory rodent test animals should be nearing reproductive maturity or at reproductive maturity in order to distinguish stressor effects from the age-related onset of senescence in which older animals have irregular estrus cycles and more instances of prolonged estrus (OECD 2007; Miller and Takahashi 2014).

Taxonomic applicability:
Life Stage: Applies to adult, reproductively mature.
Sex: Applies to females as specific to ovaries.
Taxonomic: Persistent estrus is primarily studied in laboratory rodents. Plausible for placental mammals that have an estrus cycle.

References:
Kouki T, Okamoto M, Wada S, Kishitake M and Yamanouchi K. 2005. Suppressive effect of neonatal treatment with a phytoestrogen, coumestrol, on lordosis and estrous cycle in female rats. Brain Research Bulletin 64: 449-454.
Miller, B.H. and Takahashi, J.S. 2014. Central circadian control of female reproductive function. Frontiers in Endocrinology 4(1): 195.
Organisation for Economic Co-operation and Development. 2007. Test No. 440: Uterotrophic Bioassay in Rodents: A short-term screening test for oestrogenic properties, OECD Guidelines for the Testing of Chemicals, Section 4, OECD Publishing, Paris. https://ntp.niehs.nih.gov/sites/default/files/iccvam/suppdocs/feddocs/oecd/oecdtg440.pdf (retrieved 6 May 2026).
Shirota M, Kawashima J, Nakamura T, Kamiie J, Shirota K, Yoshida M. 2015. Dose-dependent acceleration in the delayed effects of neonatal oral exposure to low-dose 17α-ethynylestradiol on reproductive functions in female Sprague-Dawley rats. The Journal of Toxicological Sciences 40: 727–738.
Swift, K.M., Gary, N.C., and Urbanczyk, P.J. 2024. On the basis of sex and sleep: the influence of the estrous cycle and sex on sleep-wake behavior. Frontiers in Neuroscience 18:1426189.
Takahashi M, Inoue K, Morikawa T, Matsuo S, Hayashi S, Tamura K, Watanabe G, Taya K, Yoshida M. 2013. Delayed effects of neonatal exposure to 17alpha-ethynylestradiol on the estrous cycle and uterine carcinogenesis in Wistar Hannover GALAS rats. Reproductive Toxicology 40: 16-23.
U.S. Environmental Protection Agency. 2004. EDSP Test Guidelines and Guidance Document. https://www.epa.gov/test-guidelines-pesticides-and-toxic-substances/edsp-test-guidelines-and-guidance-document (retrieved 25 July 2025).
Italics indicate edits from John Frisch April 2026. A full list of updates can be found in the Change Log on the View History page.